L-threonine biosynthesis in Sulfurovum sp. (strain NBC37-1)

Class: Amino-acid biosynthesis

Sub-pathway: L-threonine from L-aspartate
Step 4 of 5: Homoserine kinase, gene thrB (SUN_1973), UniProt A6QBQ7, EC 2.7.1.39
  L-homoserine + ATP = O-phospho-L-homoserine + ADP + H(+) [RHEA:13985]
  Location: Cytoplasm
  Evidence for the pathway: by sequence model
